Interleukin-7 receptor
Class: catalytic receptor
Family: IL-2 receptor family
Subunits: Interleukin-7 receptor subunit α|Interleukin-2 receptor subunit γ

Ligands:
1. Endogenous: IL-7 [IL7] (agonist; human)